Enkephalin, D-Penicillamine (2,5)-
Canis lupus familiaris, Comparative Toxicogenomics Database, MeSH D020881

Interactions in context:
- SLCO1B3 protein results in increased transport of Enkephalin, D-Penicillamine (2,5)- (PMID 20079461)
